Reaction: dTDP-beta-L-evernosamine,NADPH:oxygen oxidoreductase (N-hydroxylating)
KEGG reaction R10663

[Equation]
dTDP-N-hydroxy-beta-L-evernosamine + NADPH + H+ + Oxygen <=> dTDP-2,3,6-trideoxy-3-C-methyl-4-O-methyl-3-nitroso-beta-L-arabino-hexopyranose + NADP+ + 2 H2O

[Compounds]
- H2O (C00001, H2O)
- NADPH (C00005, C21H30N7O17P3)
- NADP+ (C00006, C21H29N7O17P3)
- Oxygen (C00007, O2)
- H+ (C00080, H)
- dTDP-N-hydroxy-beta-L-evernosamine (C20766, C18H31N3O14P2)
- dTDP-2,3,6-trideoxy-3-C-methyl-4-O-methyl-3-nitroso-beta-L-arabino-hexopyranose (C20767, C18H29N3O14P2)

[Substrate-product pairs]
- NADPH / NADP+ (RC00001)
- dTDP-N-hydroxy-beta-L-evernosamine / dTDP-2,3,6-trideoxy-3-C-methyl-4-O-methyl-3-nitroso-beta-L-arabino-hexopyranose (RC03230)

[Enzymes]
- L-evernosamine nitrososynthase (EC 1.14.13.187)

[Comment]
- the second step of two-step reaction (see R10664, R10662+R10663)

[Cross-references]
- RHEA: 40566
